palmitoyl-CoA:dolichol O-palmitoyltransferase
KEGG reaction R02138

[Equation]
Palmitoyl-CoA + Dolichol <=> CoA + Dolichyl palmitate

[Compounds]
  CoA (C00010, C21H36N7O16P3S)
  Palmitoyl-CoA (C00154, C37H66N7O17P3S)
  Dolichol (C00381, C20H36O(C5H8)n)
  Dolichyl palmitate (C02536)

[Substrate-product pairs]
  CoA / Palmitoyl-CoA (RC00004)
  Dolichol / Dolichyl palmitate (RC00041)

[Enzymes]
  dolichol O-acyltransferase (EC 2.3.1.123)

[Cross-references]
  RHEA: 16688
